Possible inflammatory signaling pathway that results from the functional associations of the identified inflammation-related proteins (marked with an underline), which is regulated by acupuncture in asthma
Proteomic Analysis Reveals the Deregulation of Inflammation-Related Proteins in Acupuncture-Treated Rats with Asthma Onset. Yu-Dong Xu, et al. Evid Based Complement Alternat Med. 2012;2012:850512. PMC3523810, Figure 7

A possible inflammatory signaling pathway that results from the functional associations of the identified inflammation-related proteins (marked with an underline), which is regulated by acupuncture in asthma. Acupuncture can downregulate the proteins S100A8, S100A9, RAGE, and RhoGDI2 and upregulate the expression of CC10 and sRAGE. This pathway may explain the anti-inflammatory effect of acupuncture in asthma. Rho inact, inactivated Rho GTPase; Rho act, activated Rho GTPase; RhoGEF, Rho-specific guanine nucleotide exchange factors; GAP, GTPase-activating proteins; NF-κB, nuclear factor-κB; AP1, activator protein-1.

Possible Homo sapiens genes, matched automatically to the figure's text: S100A8, S100A9, RHO
